ICE1: pathway-derived functional interactions
Reactome functional interaction network. Organism: Homo sapiens.

ICE1 is acted on by [activation] PCF11, SSU72, SUPT4H1, SUPT5H.
ICE1 is acted on by [catalysis, same complex, shared input] CCNK, CCNT1, CCNT2, CDK7, CDK9, GTF2A1, GTF2A2, GTF2B, GTF2E1, GTF2E2, GTF2F1, GTF2F2, POLR2A, POLR2B, POLR2C, POLR2D, POLR2E, POLR2F, POLR2G, POLR2H, POLR2I, POLR2J, POLR2K, POLR2L, POU2F1, POU2F2, RPAP2, RPRD1A, RPRD1B, RPRD2, SNAPC1, SNAPC2, SNAPC3, SNAPC4, SNAPC5, SP1, TAF11, TAF13, TAF5, TAF6, TAF8, TAF9, TBP, ZNF143.
ICE1 is functionally linked, without direction, to [same complex, shared input] INTS1, INTS10, INTS11, INTS12, INTS13, INTS14, INTS2, INTS3, INTS4, INTS5, INTS6, INTS7, INTS8, INTS9, NABP1, NABP2, NCBP1, NCBP2, PHAX, SRRT.
ICE1 is functionally linked, without direction, to [same complex] ELL, ELL2, ELL3, ICE2, ZC3H8.